Glucose-6-phosphate 1-dehydrogenase (gene G6PD, UniProt P11413, HMDBP00328, locus Xq28); also called G6PD

Organism: Homo sapiens
Type: enzyme
EC: 1.-.-.-, 1.1.1.49
General function: Involved in glucose-6-phosphate dehydrogenase activity
Specific function: Produces pentose sugars for nucleic acid synthesis and main producer of NADPH reducing power.
Domains: G6PD_C (PF02781), G6PD_N (PF00479)

Reactions:
Glucose 6-phosphate + NADP = 6-phospho-D-glucono-1,5-lactone + NADPH (experimental data)
reaction R02736 (experimental data)

Pathways:
Glucose-6-phosphate dehydrogenase deficiency (SMP00518); Glutathione metabolism (map00480); Pentose phosphate pathway (map00030); pentose phosphate pathway; Ribose-5-phosphate isomerase deficiency (SMP00519); Transaldolase deficiency (SMP00520); Warburg Effect (SMP00654)

Associated metabolites:
NADPH; NADP; beta-D-Glucose 6-phosphate; Gluconolactone; Pyridoxal 5'-phosphate; Phenol; 6-Phosphonoglucono-D-lactone; Glucose 6-phosphate; Glycolic acid (PMID 17139284, 17016423); Hydrogen Ion

Gene Ontology:
Biological process: pentose biosynthetic process; pentose-phosphate shunt, oxidative branch; cellular response to oxidative stress; cholesterol biosynthetic process; glutathione metabolic process; cytokine production; erythrocyte maturation; glucose 6-phosphate metabolic process; negative regulation of protein glutathionylation; ribose phosphate biosynthetic process
Cellular component: cytosol; intracellular membrane-bounded organelle; centrosome; internal side of plasma membrane
Function: binding; nucleotide binding; catalytic activity; oxidoreductase activity; nadp or nadph binding; oxidoreductase activity, acting on ch-oh group of donors; oxidoreductase activity, acting on the ch-oh group of donors, nad or nadp as acceptor; glucose-6-phosphate dehydrogenase activity
Molecular function: NADP binding; glucose binding; glucose-6-phosphate dehydrogenase activity
Process: metabolic process; small molecule metabolic process; alcohol metabolic process; monosaccharide metabolic process; hexose metabolic process; glucose metabolic process; oxidation reduction

References:
PMID 15489334, PMID 15592455, PMID 19608861, PMID 19413330, PMID 15772651, PMID 18083107, PMID 12665801, PMID 15951569, PMID 19534553, PMID 3515319, PMID 2428611, PMID 2836867, PMID 1889820, PMID 8733135, PMID 2758468, PMID 8466644, PMID 1874446, PMID 1945893, PMID 12524354, PMID 3012556, PMID 3126064, PMID 6696761, PMID 2910917, PMID 7857286, PMID 10745013, PMID 8364584, PMID 11857737, PMID 3446582, PMID 3393536, PMID 2912069, PMID 1611091, PMID 1536798, PMID 1303180, PMID 1303182, PMID 8490627, PMID 8193373, PMID 7959695, PMID 7825590, PMID 8533762, PMID 7858267, PMID 9452072, PMID 10627140, PMID 11112389, PMID 20007901